Pathway figure: Early (canonical) and late (pro-survival) events after triggering apoptosis in solid tumors
Paper: What Is Apoptosis and Why Is It Inhibited by the Most Important Tumor Suppressor (p53)?. Razmik Mirzayans, et al. Int J Mol Sci. 2025 Nov;26(21). PMC12610564, F2
Possible Homo sapiens genes, matched automatically to the figure's text: FADD, TRADD, BAX, BID, XIAP

Caption: Early (canonical) and late (pro-survival) events after triggering apoptosis in solid tumors. For details, see text and [4]. The illustration of the canonical component is adapted from Kim et al. [34] and is meant to present a general molecular event after engaging apoptosis. It is by no means a comprehensive illustration, and some molecules are offset for clarity. For detailed description of intrinsic and extrinsic pathways of apoptosis, please consult the recent review by the Nomenclature Committee on Cell Death [35]
